Reaction: 2,6-dimethyldeca-2,4,6,8-tetraenedial (MNXM146493) + 13-apo-beta-carotenone (MNXM6051) = O2 (MNXM735438) + all-trans-8'-apo-beta-carotenal (MNXM736197)
Mass and charge balanced.

The same reaction in each source database:
- KEGG: all-trans-8'-Apo-beta-carotenal + Oxygen <=> 13-Apo-beta-carotenone + 2,6-Dimethyldeca-2,4,6,8-tetraenedial
- MetaCyc: 8'-apo-beta-carotenal + dioxygen => 13-apo-beta-carotenone + 2,6-dimethyldeca-2,4,6,8-tetraenedial
- Rhea: all-trans-8'-apo-beta-carotenal + O2 = 2,6-dimethyldeca-2,4,6,8-tetraenedial + 13-apo-beta-carotenone
- ModelSEED: O2 + all-trans-8'-Apo-beta-carotenal = 13'-apo-beta-carotenone + 14,8'-diapocarotene-14,8'-dial

Names: 8'-apo-beta-carotenal:oxygen 13,14-dioxygenase (bond-cleaving); 8'-apo-carotenoid 13,14-cleaving dioxygenase
EC numbers: 1.13.11.82 (8'-apo-carotenoid 13,14-cleaving dioxygenase)
Source identifiers: KEGG R11052, MetaCyc RXN-14333, Rhea 36043, ModelSEED rxn40628
MetaNetX MNXR114355
